naphthazarin
Oncorhynchus mykiss, Comparative Toxicogenomics Database, MeSH C005503

Naphthazarin results in increased activity of protein:
- GCLC, GSR (PMID 12379427)
- NQO1 (PMID 15871734)
